Glycine, serine and threonine metabolism - Dolosigranulum pigrum in Dolosigranulum pigrum
Subsystem of iDPM21RW: Model of Dolosigranulum pigrum 83VPs KB5 (BioModels MODEL2012220003), a genome-scale metabolic model of Dolosigranulum pigrum. It holds 13 reactions and 14 genes.

1. L-allo-threonine dehydrogenase, EC 1.1.1.381
   L-Allo-threonine + NADP+ <=> L-2-Amino-3-oxobutanoate + H+ + NADPH  (cytosol)
   Genes: WP_143333545.1
   Rhea 30055, 30058; KEGG R10851; MetaNetX MNXR96121

2. Glycine C-acetyltransferase, EC 2.3.1.29, 2.3.1.37
   Acetyl-CoA + Glycine <=> L-2-Amino-3-oxobutanoate + CoA  (cytosol)
   Genes: WP_112788198.1
   Rhea 20736, 20737; KEGG R00371; MetaNetX MNXR100313

3. Glycine hydroxymethyltransferase, reversible, EC 2.1.2.1
   L-Serine + 5,6,7,8-Tetrahydrofolate <=> Glycine + H2O + 5,10-Methylenetetrahydrofolate  (cytosol)
   Genes: WP_143333505.1
   Rhea 15481, 15482; KEGG R00945; MetaNetX MNXR100142

4. Glycine-cleavage complex, EC 1.4.4.2
   Glycine + H+ + Lipoylprotein => CO2 + S Aminomethyldihydrolipoylprotein  (cytosol)
   Genes: WP_077862299.1 or (WP_143333373.1 and WP_143333374.1) or (WP_143333137.1 and WP_143333373.1 and WP_143333374.1) or (WP_111950707.1 and WP_143333137.1 and WP_143333373.1 and WP_143333374.1)
   KEGG R03425; MetaNetX MNXR100067

5. Glycine cleavage complex, EC 2.1.2.10
   5,6,7,8-Tetrahydrofolate + S Aminomethyldihydrolipoylprotein => 5,10-Methylenetetrahydrofolate + Ammonium + Dihydrolipolprotein  (cytosol)
   Genes: WP_143333372.1 or (WP_077862299.1 and WP_143333372.1)
   KEGG R04125; MetaNetX MNXR100068

6. Glycine-cleavage complex, EC 1.8.1.4
   NAD+ + Dihydrolipolprotein => H+ + NADH + Lipoylprotein  (cytosol)
   Genes: WP_111950218.1 or (WP_143333137.1 and WP_143333373.1 and WP_143333374.1) or (WP_111950707.1 and WP_143333137.1 and WP_143333373.1 and WP_143333374.1)
   KEGG R03815; MetaNetX MNXR100069

7. D-serine deaminase, EC 4.3.1.18
   D-Serine => Ammonium + Pyruvate  (cytosol)
   Genes: WP_143333277.1
   Rhea 13980, 13979; KEGG R00221; MetaNetX MNXR104338

8. Serine-pyruvate aminotransferase, EC 2.6.1.51
   Pyruvate + L-Serine <=> L-Alanine + Hydroxypyruvate  (cytosol)
   Rhea 22855, 22852; KEGG R00585; MetaNetX MNXR104504

9. Hydroxypyruvate reductase (NADH), EC 1.1.1.81, 1.1.1.29, 1.1.1.26
   H+ + Hydroxypyruvate + NADH => (R)-Glycerate + NAD+  (cytosol)
   Genes: WP_143333018.1
   Rhea 17906, 17905; KEGG R01388; MetaNetX MNXR100325

10. Glycerate kinase, EC 2.7.1.31
   ATP + (R)-Glycerate => 3-Phospho-D-glycerate + ADP + H+  (cytosol)
   Genes: WP_143333127.1
   Rhea 23519, 23516; KEGG R01514; MetaNetX MNXR100328

11. Phosphoglycerate mutase, EC 5.4.2.11, 5.4.2.1, 5.4.2.12
   D-Glycerate 2-phosphate <=> 3-Phospho-D-glycerate  (cytosol)
   Genes: WP_111949258.1
   Rhea 15901, 15902; KEGG R01518; MetaNetX MNXR102547

12. Glycerate kinase, EC 2.7.1.165, 2.7.1.31
   ATP + (R)-Glycerate => D-Glycerate 2-phosphate + ADP + H+  (cytosol)
   Genes: WP_143333127.1
   Rhea 27379, 27378; KEGG R08572; MetaNetX MNXR100329

13. L-threonine deaminase, EC 4.3.1.19
   L-Threonine => 2-Oxobutanoate + Ammonium  (cytosol)
   Rhea 22111, 22110; KEGG R00996; MetaNetX MNXR104714